Complex: Tup1p/Ssn6p complex
Organism: Saccharomyces cerevisiae S288C
Source: CYC2008 curated catalogue

Subunits:
- CYC8
- TUP1

Method: Affinity Capture-Western,Reconstituted Complex
References: PMID 8943325